# Motility protein A (motA, b1890, UniProt P09348)

Organism: Escherichia coli K-12 MG1655
General function: proton transport
Specific function: MotA and MotB comprise the stator element of the flagellar motor complex. Required for rotation of the flagellar motor. Probable transmembrane proton channel. Overexpression of MotA, with or without MotB, restores motility in a yhjH disruption, (a c-di-GMP phosphodiesterase) suggesting there is an interaction (direct or indirect) between the c-di-GMP-binding flagellar brake protein YcgR and the flagellar stator.

## Gene Ontology
Function: bacterial-type flagellum-dependent cell motility; chemotaxis; integral component of membrane; plasma membrane; protein transporter activity; proton transport